Caption: The biochemical link between primary and specialized metabolism. Primary and major specialized metabolisms (example, phenylpropanoid metabolism) are interconnected through intermediates like chorismate. The precursors for the synthesis of amino acids phenylalanine, tyrosine and tryptophan are derived through the Shikimic acid pathway and utilized in the biosynthesis of various specialized metabolites via the Phenylpropanoid biosynthesis pathway. (Map numbers indicate the KEGG pathway ID; PP pathway refers to Pentose phosphate pathway; PDC refers to Pyruvate Dehydrogenase Complex).
Paper: Stress-Mediated cis-Element Transcription Factor Interactions Interconnecting Primary and Specialized Metabolism in planta. S. A. Sheshadri, et al. Front Plant Sci. 2016;7:1725. PMC5122738, F1
Pathway figure: The biochemical link between primary and specialized metabolism
